Possible Homo sapiens genes, matched automatically to the figure's text: FTH1, FTL, TFEB, MTOR, KEAP1, FBXL5, MTF1, ATM, HERC2, VAMP8, NCOA4

Caption: Ferritinophagy regulatory network influences ferroptosis sensitivity. Lysosomal iron is produced by ferritinophagy and TFR1-mediated transient iron storage. Release of ferrous iron from lysosomes increases the cytosolic LIP, exacerbates lipid peroxidation and promotes ferroptosis. VAMP8 functions as a fusion autophagosome and lysosome and is transcribed by the MiT/TFE family transcription factor TFEB. TFEB also functions to upregulate the expression of TFR1, FTH1, and FTL. NRF2 initiates transcription of the ferritin components FTH1 and FTL enables safe storage of cytosolic iron. Ferritinophagy is mediated by NCOA4, and both ferritin containing ferric iron and empty ferritin can be recognized by NCOA4 and undergo autophagic degradation. Transcriptional regulation of NCOA4 by JNK/c-Jun and phosphorylation of NCOA4 by ATM and ERK can regulate ferritinophagy. ATM can regulate the expression of FTH1 and FTL through MTF1, while MTF1 also has the function of initiating the transcription of the iron export protein FPN1. NRF2 upregulates the E3 ubiquitin ligase HERC2 to inhibit FBXL5-IRP2-mediated ferritin synthesis and suppresses NCOA4-mediated ferritinophagy. Divalent free iron can bind to NCOA4 and FBXL5, which contributes to the ubiquitin degradation of NCOA4 by HERC2 and maintains the stability and functionality of FBXL5. NRF2 also indirectly inhibits the phosphorylation of ERK and phosphorylation of mTOR. The latter phosphorylates TFEB and thereby deprives it of its transcriptional function. The regulation of autophagy by the PI3K/AKT/mTOR pathway affects ferritinophagy as well as ferroptosis
Paper: Ferroptosis and pyroptosis are connected through autophagy: a new perspective of overcoming drug resistance. Peng Zhao, et al. Mol Cancer. 2025;24(NA). PMC11740669, F2
Pathway figure: Ferritinophagy regulatory network influences ferroptosis sensitivity
